Integration of Untargeted Metabolomics with Transcriptomics Provides Insights into Beauvericin Biosynthesis in Cordyceps chanhua under H2O2-Induced Oxidative Stress
Integration of Untargeted Metabolomics with Transcriptomics Provides Insights into Beauvericin Biosynthesis in Cordyceps chanhua under H2O2-Induced Oxidative Stress. Cheng Zhao, et al. J Fungi (Basel). 2022 May;8(5):484. PMC9143143, F6

Metabolic and biosynthetic pathways of BEA in C. chanhua. PEP, phosphoenolpyruvate; DAHP, 3-deoxy-a-arabinoheptulonic acid-7-phosphate; DHQ, dihydroquinoline; DHS, dehydroshikimic acid; EPSP, 5-enolpyruvylshikimic acid. Shaded to indicate upregulation of the gene or pathway (red, upregulated; green, downregulated; black, unchanged).
